Reaction: dioxygen (CHEBI:15379) + ATP(4-) (CHEBI:30616) + Photinus luciferin(1-) (CHEBI:58038) => carbon dioxide (CHEBI:16526) + adenosine 5'-monophosphate(2-) (CHEBI:456215) + photon (CHEBI:30212) + diphosphate(3-) (CHEBI:33019) + oxidized Photinus luciferin (CHEBI:16792)

Catalytic residues:
- Arg218 (Arg218 in PDB 1ba3 chain A, CATH 3.40.50.980): electrostatic stabiliser
- Thr343 (Thr343 in PDB 1ba3 chain A, CATH 3.40.50.980): electrostatic stabiliser, hydrogen bond donor
- Lys529 (Lys529 in PDB 1ba3 chain A, CATH 3.30.300.30): electrostatic stabiliser, hydrogen bond donor
- Thr343 (Thr343 in PDB 1ba3 chain A, CATH 3.40.50.980), main-N: electrostatic stabiliser
- Lys443 (Lys443 in PDB 1ba3 chain A, CATH 3.30.300.30): electrostatic stabiliser, hydrogen bond donor
- His245 (His245 in PDB 1ba3 chain A, CATH 3.40.50.980): electrostatic stabiliser

Mechanism proposal 1 (rating 3 of 3): Partial reactions are catalysed by two different conformations of the enzyme. Adenylation in the PheA closed conformation and thioester formation in the bAcs rotated form. Lys443 and Lys529 are located on opposite sides of the C-terminal domain of the enzyme and are each essential for only one of the partial reactions of firefly bioluminescence supporting the proposal of two different conformations catalysing the two half-reactions [PMID:15683224]. The multistep oxidation of firefly luciferin results in the production of excited oxyluciferin. Luciferase modulates emission colour by controlling the resonance-based charge delocalisation of the anionic keto form of the oxyluciferin excited state. The key residues Arg218 His245 Phe247 Thr343 Ala348 and Asp422 are absolutely conserved among luciferases and have major roles in the modulation of emission colour [PMID:15182171]. While CoA is not required for bioluminescence the cofactor does have a stimulatory effect on light production [PMID:15683224]. ATP is also an allosteric modulator of luciferase, with two putative allosteric sites [PMID:12530517].
Step 1. The carboxylate oxygen of photinus luciferin attacks the alpha-phosphate of ATP in a nucleophilic substitution reaction, producing the pyrophosphate product.
Step 2. To oxidise luciferin, luciferase must abstract the C4 proton producing a carbanion that undergoes electrophilic attack by molecular oxygen. This process is greatly facilitated by the activating effect of AMP which increases the acidity of C4 and is a good leaving group, allowing the formation of the dioxetanone ring. The abstraction of the proton from C4 is the rate-limiting step of the oxygenase reaction [PMID:12530517]. Due to lack of evidence suggesting an enzymatic base we have assumed that the base is water.
Step 3. The carbanion attacks dioxygen in a nucleophilic addition.
Step 4. The peroxide anion attacks the carbonyl carbon in an intramolecular nucleophilic substitution, resulting in the formation of the AMP product and a 4-membered peroxo ring intermediate.
Step 5. The cleavage of the dioxetanone ring yields carbon dioxide and singlet excited oxyluciferin, which then decays emitting a photon in the green-red region of the spectrum with very high efficiency (0.88). To achieve an efficient production of singlet excited species, the breakdown of the dioxetanone ring intermediate is suggested to be activated by an intramolecular chemically initiated electron exchange luminescence (CIEEL) process. In this process, the electron transfer from the benzothiazolyl moiety of the luciferin in the phenolate form destabilizes the dioxetanone ring yielding a radical ion pair luciferin and CO2 followed by the return of the electron to generate a singlet excited state of the oxyluciferin moiety [PMID:12530517, PMID:272645].
Chemical components: bimolecular nucleophilic addition, cyclisation, intermediate terminated, overall product formed, bimolecular nucleophilic substitution, rate-determining step, intermediate collapse, electron transfer, decyclisation, decarboxylation, overall reactant used, intermediate formation, proton transfer, intramolecular elimination, intramolecular nucleophilic substitution
References: (PMID:272645); (PMID:16541080); (PMID:15683224); (PMID:9799491); (PMID:12530517); (PMID:15182171); (PMID:10820015); (PMID:22852753)

The enzyme is Photinus-luciferin 4-monooxygenase (ATP-hydrolysing) (EC 1.13.12.7), M-CSA entry 128. Reference protein:  (P08659) of Photinus pyralis (Common eastern firefly) (Lampyris pyralis).
Luciferases (EC:1.13.12.7) are the enzymes that catalyse the reactions that produce light in bioluminescence. Photinus pyralis luciferase produces green light with a wavelength of 562 nm, but the colour for firefly bioluminescence can vary between yellow-green to red. Luciferase is commonly used as a reporter in biological research.
